A glycan

Properties:
- Mass: 666.6
- Composition: (Gal)2 (Man)2

This glycan is (Gal)2 (Man)2.
KEGG glycan G07413

Cross-references:
- CCSD
- GlyTouCan: G82228XR
- JCGGDB: JCGG-STR030762
